Sterol (cpd00301) in ModelSEED biochemistry

formula C17H28O, charge 0, mass 248.0; SMILES OC1CCC2C(CCC3C4CCCC4CCC23)C1; InChIKey FPXSXMFOYWRHDX-UHFFFAOYSA-N

KEGG C00370

Formed in:
- Squalene 2,3-oxide => Sterol (rxn01526)
- H2O + Steryl ester <=> Carboxylic acid + Sterol (rxn06099, EC 3.1.1.13)
- H2O + Steryl ester <=> Sterol + Fatty acid (rxn39325)
Consumed in:
- UDP-glucose + Sterol <=> UDP + H+ + Sterol 3-beta-D-glucoside (rxn01525, EC 2.4.1.173)
- Sterol + Lecithin <=> 2-Lysolecithin + Steryl ester (rxn06098, EC 2.3.1.43)
- Sterol + 1,2-Diacyl-sn-glycerol <=> Glyceride + Steryl ester (rxn06222, EC 2.3.1.73)
- Sterol + 1,2-Diacyl-sn-glycerol <=> Glyceride + Steryl ester (rxn39357)